Curated chemical-gene interactions, Comparative Toxicogenomics Database
Organism: Homo sapiens

The compound results in decreased activity of protein:
- ABCC8 (PMID 18025464)

Interactions in context:
- the compound promotes the reaction [ABCB1 protein mutant form binds to 8-azidoadenosine 5'-triphosphate] (PMID 11027628)

Compound: beryllium fluoride (MeSH C035982)
